A lipid-related gene of Macaca mulatta (LIPID MAPS Proteome Database).

KEGG pathways: Acute myeloid leukemia; Adrenergic signaling in cardiomyocytes; Aldosterone-regulated sodium reabsorption; Amoebiasis; AMPK signaling pathway; Apoptosis; Bacterial invasion of epithelial cells; B cell receptor signaling pathway; cAMP signaling pathway; Carbohydrate digestion and absorption; cGMP-PKG signaling pathway; Chagas disease (American trypanosomiasis); Chemokine signaling pathway; Cholinergic synapse; Chronic myeloid leukemia; Colorectal cancer; Endometrial cancer; Epstein-Barr virus infection; ErbB signaling pathway; Estrogen signaling pathway; Fc epsilon RI signaling pathway; Fc gamma R-mediated phagocytosis; Focal adhesion; FoxO signaling pathway; Glioma; Hepatitis B; Hepatitis C; HIF-1 signaling pathway; HTLV-I infection; Inflammatory mediator regulation of TRP channels; Influenza A; Insulin signaling pathway; Jak-STAT signaling pathway; Leukocyte transendothelial migration; Measles; Melanoma; mTOR signaling pathway; Natural killer cell mediated cytotoxicity; Neurotrophin signaling pathway; Non-alcoholic fatty liver disease (NAFLD); Non-small cell lung cancer; Osteoclast differentiation; Oxytocin signaling pathway; Pancreatic cancer; Pathways in cancer; Phosphatidylinositol signaling system; PI3K-Akt signaling pathway; Platelet activation; Progesterone-mediated oocyte maturation; Prolactin signaling pathway; Prostate cancer; Proteoglycans in cancer; Rap1 signaling pathway; Ras signaling pathway; Regulation of actin cytoskeleton; Renal cell carcinoma; Signaling pathways regulating pluripotency of stem cells; Small cell lung cancer; T cell receptor signaling pathway; Thyroid hormone signaling pathway; TNF signaling pathway; Toll-like receptor signaling pathway; Toxoplasmosis; Type II diabetes mellitus; VEGF signaling pathway; Viral carcinogenesis
GO function: insulin binding (IEA); kinase activity (IEA); phosphatidylinositol 3-kinase regulator activity (IEA)
GO process: B cell differentiation (IEA); cellular response to UV (IEA); extrinsic apoptotic signaling pathway via death domain receptors (IEA); growth hormone receptor signaling pathway (IEA); insulin-like growth factor receptor signaling pathway (IEA); intrinsic apoptotic signaling pathway in response to DNA damage (IEA); negative regulation of apoptotic process (IEA); negative regulation of cell-matrix adhesion (IEA); negative regulation of osteoclast differentiation (IEA); NFAT protein import into nucleus (IEA); phosphatidylinositol 3-kinase signaling (IEA); positive regulation of cell migration (IEA); positive regulation of transcription from RNA polymerase II promoter (IEA); positive regulation of tumor necrosis factor production (IEA); protein phosphorylation (IEA)
GO component: cell-cell junction (IEA); membrane (IEA); phosphatidylinositol 3-kinase complex (IEA)
Domains: PI3 kinase, P85 regulatory subunit; Rho GTPase activation protein; Rho GTPase-activating protein domain; SH2 domain; SH3_domain; Variant SH3 domain

The entry described above is PIK3R1, phosphoinositide-3-kinase, regulatory subunit 1 (alpha) (Macaca mulatta).